EC 4.3.3.9: indigoidine synthase

Class: Lyases (EC 4.-.-.-) > Carbon-nitrogen lyases (EC 4.3.-.-) > Amine-lyases (EC 4.3.3.-)
Reaction catalysed:
- 2 FMN + 2 L-glutamine + 2 ATP + O2 = indigoidine + 2 FMNH2 + 2 AMP + 2 diphosphate + 2 H2O
Rhea reactions: 2 FMN + 2 L-glutamine + 2 ATP + O2 = indigoidine + 2 FMNH2 + 2 AMP + 2 diphosphate + 2 H2O (RHEA:81499)
Comments:
- The enzyme, found in a number of bacterial strains, is a non-ribosomal peptide synthase (NRPS).
- The enzyme forms 3-amino-1,5-dihydropyridine-2,6-dione, which undergoes spontaneous oxidation to form the blue pigment indigoidine.
Cofactors recorded on its proteins: pantetheine 4'-phosphate (2)
Pathways recorded on its proteins:
- Pigment biosynthesis (2)

Swiss-Prot proteins (2 in 2 organisms):
- Dickeya dadantii (strain 3937) (Erwinia chrysanthemi (strain 3937)): indC (Q9L391)
- Streptomyces lavendulae: bpsA (Q1MWN4)
